Olfr1462 (MGI:MGI:3031296)
GO-CAM causal activity model. Organism: Mus musculus.

Annotated activities:
- Or5b108 acts causally upstream of or within sensory perception of smell [PMID 14611657]
- Or5b108 acts causally upstream of or within G protein-coupled receptor signaling pathway [PMID 14611657]
- Or5b108 has olfactory receptor activity [PMID 14611657]
Other statements:
- Or5b108 (located in membrane) [PMID 14611657]